Relations of Homo sapiens SNHG20 in Comparative Toxicogenomics Database, through Pathway Commons

SNHG20 is affected by alpha phellandrene [PMID 25075043]; dicrotophos [PMID 28302478]; exemestane [PMID 17254854]; leflunomide [PMID 28988120]; methylmercury chloride [PMID 28001369]; propofol [PMID 35238236]; quercetin [PMID 21632981]; silicon dioxide [PMID 25895662].